Regulon: TreR regulon
Species: Listeria innocua Clip11262
Database: RegPrecise 3
Biological process: Trehalose utilization
Effector: Trehalose-6-phosphate
Regulator family: GntR/Others
Regulator locus tag: lin1221
Regulog: TreR - Listeriaceae
Regulator type: Transcription factor
Regulation mode: repressor
Size: 2 genes in 1 operons
Method: comparative genomics reconstruction; positions are relative to the first gene's start codon

Regulated operons:
Operon treP-treA
  Site: AACTTGTATATACAAGTT at -35 (score 6.6)
  treP (lin1223): Trehalose-specific PTS system, EIIABC component (EC 2.7.1.69)
  treA (lin1222): Trehalose-6-phosphate hydrolase (EC 3.2.1.93)
